Herbicides
Caenorhabditis elegans, Comparative Toxicogenomics Database, MeSH D006540

Herbicides results in increased expression of mRNA:
- cep-1, cyp-29A2, elt-2, gpx-5, gpx-6, hsp-16.1, hsp-3, hsp-6, skn-1, sod-4 (PMID 23081760)

Herbicides results in decreased expression of mRNA:
- gst-1, gst-4, hsp-16.2, hsp-60, myo-3, sod-3 (PMID 23081760)

Herbicides affects the expression of mRNA:
- sod-1 (PMID 23081760)
